Caption: Refinement of phenol meta-degradation pathway in S. solfataricus P2. For simplicity, additional Co-substrates and Co-factors were not shown. Proteins predicted to be involved in phenol degradation were indicated by the corresponding gene loci. Relative metabolite concentrations (squares) were expressed as fold-changes compared to the reference D-glucose. Transcript abundance (solid circles) and flux distributions (dashed circles) were expressed as Log2 fold-changes compared to the reference D-glucose. Hash: Data are only available under phenol conditions. 2-OH-muconate-semialdehyde, 2-hydroxymuconate-semialdehyde; 2-OH-muconate, 2-hydroxymuconate; 4-OH-2-oxo-pentanoate, 4-hydroxy-2-oxo-pentanoate. This pathway is available at MetaboMAPS (accession: P100).
Paper: Utilization of Phenol as Carbon Source by the Thermoacidophilic Archaeon Saccharolobus solfataricus P2 Is Limited by Oxygen Supply and the Cellular Stress Response. Jacqueline Wolf, et al. Front Microbiol. 2020;11:587032. PMC7820114, F4
Pathway figure: Refinement of phenol meta-degradation pathway in S
